Pathway figure: Underlying mechanism of obesity and hyperuricemia
Paper: Associations between obesity and hyperuricemia combing mendelian randomization with network pharmacology. Kailai Panlu, et al. Heliyon. 2024 Mar 30;10(6). PMC10951504, F5
Possible Homo sapiens genes, matched automatically to the figure's text: TNF, POMC, APOB, ADIPOQ, GAPDH, CCL2, TP53, CRP, IL6, JUN, INS, REN, APOE, ALB, CAT, LEP, ACE, GPT, PPARA

Caption: The underlying mechanism of obesity and hyperuricemia. (A) Protein-protein interaction (PPI) network obtained from STRING database and constructed by Cytoscape. Each node size and color depth are proportional to their node degree. Edge width is proportional to the edge betweenness. (B) Grouping of KEGG enrichment analysis of the 235 intersected targets of obesity leading to hyperuricemia. Functionally related groups partially overlap. KEGG pathway is represented as a node. The nodes of a group are labeled in the same color. Two groups share the nodes with two colors
